5 reactions in ModelSEED biochemistry, ordered through shared intermediates.

1. N-(carboxymethyl)-D-alanine:NAD+ oxidoreductase (glycine-forming) (rxn00271): H2O + NAD + N-(Carboxymethyl)-D-alanine <=> NADH + Pyruvate + Glycine + H+. EC 1.5.1.22
2. 2,2'-iminodipropanoate:NAD+ oxidoreductase (L-alanine-forming) (rxn00280): H2O + NAD + Alanopine <=> NADH + Pyruvate + L-Alanine + H+. EC 1.5.1.17; dG'0 8.2 +/- 0.0 kcal/mol (openTECR)
3. N2-(D-1-carboxyethyl)-L-arginine:NAD+ oxidoreductase (L-arginine-forming) (rxn00402): H2O + NAD + Octopine <=> NADH + Pyruvate + L-Arginine + H+. EC 1.5.1.11; dG'0 7.5 +/- 0.0 kcal/mol (openTECR)
4. N-(D-1-carboxyethyl)-beta-alanine:NAD+ oxidoreductase (beta-alanine-forming) (rxn00655): H2O + NAD + beta-Alanopine <=> NADH + Pyruvate + H+ + beta-Alanine. EC 1.5.1.26
5. tauropine:NAD+ oxidoreductase (taurine-forming) (rxn01232): H2O + NAD + Tauropine <=> NADH + Pyruvate + H+ + Taurine. EC 1.5.1.23

The MetaCyc pathway above is pyruvate fermentation to opines.
Classes: Fermentation of Pyruvate; ; Generation of Precursor Metabolite and Energy